Type: protein
Organism: Homo sapiens

Targets:
- [this protein] up-regulates NR1D1 by binding. PMID 15190009
- [this protein] increases the expression of ESR1 by transcriptional regulation. PMID 22174013

Regulator: NR2E3
Identifier: Q9Y5X4
Protein name: Photoreceptor-specific nuclear receptor